# HDGFL3
Organism: Homo sapiens
Protein name: Hepatoma-derived growth factor-related protein 3

Receptors in cell-cell communication lists:
- AGER (Advanced glycation end product-specific receptor): listed by Qiao 2014
- EGFR (Epidermal growth factor receptor): listed by Qiao 2014
- EPS15L1 (Epidermal growth factor receptor substrate 15-like 1): listed by Qiao 2014
- IRS1 (Insulin receptor substrate 1): listed by Qiao 2014
- NISCH (Nischarin): listed by Qiao 2014
- PTPN12 (Tyrosine-protein phosphatase non-receptor type 12): listed by Qiao 2014
- PTPN18 (Tyrosine-protein phosphatase non-receptor type 18): listed by Qiao 2014